LBW affects cardiac RAS but not cardiac autophagy
Low birth weight activates the renin–angiotensin system, but limits cardiac angiogenesis in early postnatal life. Kimberley C W Wang, et al. Physiol Rep. 2015 Feb;3(2):e12270. PMC4393187, Figure 7

LBW affects cardiac RAS but not cardiac autophagy. Decreased activation of the AT1R did not change the amount of downstream proteins in the autophagy signaling pathway. (↑), increased protein expression in LBW compared to ABW lambs; (↓), decreased protein expression in LBW compared to ABW lambs; (↔), no changes in protein expression in LBW compared to ABW lambs; (p), protein phosphorylation.

Candidate Homo sapiens genes, from OCR of the figure and alias matching: PRKAG2, PRKAG1, PRKAB1, AKT3, PRKAB2, PRKAA2, PRKAA1, PRKAG3, AKT2, AKT1, LAMP1, AR
